# hydrazine synthase subunit
KEGG ortholog K20932
EC: 1.7.2.7

Reactions catalysed:
* Nitric oxide + Ammonia + 3 Ferrocytochrome c <=> Hydrazine + H2O + 3 Ferricytochrome c (R09799)

Pathways:
* Nitrogen metabolism (map00910)
* Metabolic pathways (map01100)
* Microbial metabolism in diverse environments (map01120)
* Nitrogen cycle (map01310)

Modules:
* Anammox, nitrite + ammonia => nitrogen (M00973)
* Nitrogen cycle (M01069)

Functional classification:
* Enzymes > 1. Oxidoreductases > 1.7  Acting on other nitrogenous compounds as donors > 1.7.2  With a cytochrome as acceptor > 1.7.2.7  hydrazine synthase

Cross-references:
* COG: COG3391

References:
* Kartal B et al. Molecular mechanism of anaerobic ammonium oxidation. Nature 479:127-30 (2011) PMID:21964329
